Ultrahigh resolution MS1/MS2-based reconstruction of metabolic networks in mammalian cells reveals changes for selenite and arsenite action
Ultrahigh resolution MS1/MS2-based reconstruction of metabolic networks in mammalian cells reveals changes for selenite and arsenite action. Teresa W.-M. Fan, et al. J Biol Chem. 2022 Dec;298(12):102586. PMC9667311, F2

13C isotopologue analysis of IC-UHR-MS1and MS2data shows enhanced oxidative PPP in response to selenite in A549 spheroids or to arsenite transformation in BEAS-2B cells.A, A549 spheroids. B, BEAS-2B cells. 13C atoms were traced from [13C6]-Glc (A) or [13C5,15N2]-Gln (B) into the PPP and gluconeogenic products. Brackets in (A) denote 13C products of the reverse transaldolase (TALDO) reaction, while green curves and arrows delineate the recombination of R5P moiety with X5P (TKT reaction) or F6P moiety with E4P (TALDO reaction) to generate sedoheptulose-7-phosphate (S7P). Due to space limitation, not all possible labeled products are shown. The same sets of extracts as in were analyzed by IC-UHR-MS1 and DI-MS2. The X-/Y-axes and number of replicates are as in . 6PG, 6-phosphogluconate; E4P, erythrose-4-phosphate; G6PD/PGD, glucose-6-phosphate/6-phosphogluconate dehydrogenase; GPI, glucose-6-phosphate isomerase; PPP, pentose phosphate pathway; R5P, ribose-5-phosphate; Ru5P, ribulose-5-phosphate; S7P, sedoheptulose-7-phosphate; TK, transketolase; X5P, xylulose 5-phosphate; all other abbreviations and symbols are as in . ∗, p < 0.05; ∗∗, p < 0.01.

Possible Homo sapiens genes, matched automatically to the figure's text: G6PD, PGD, GPI, SPOP, TH, TKT
Possible Mus musculus genes, matched automatically to the figure's text: Pgd, Spop, Th, Tkt
